GRK4 subfamily
Class: enzyme

Members:
- G protein-coupled receptor kinase 4: GRK4 (G protein-coupled receptor kinase 4)
- G protein-coupled receptor kinase 5: GRK5 (G protein-coupled receptor kinase 5)
- G protein-coupled receptor kinase 6: GRK6 (G protein-coupled receptor kinase 6)